Participants:
- 3-chlorocatechol: CHEBI:27715; formula C6H5ClO2, charge 0; SMILES Oc1cccc(Cl)c1O
- O2 [dioxygen]: CHEBI:15379; formula O2, charge 0; SMILES O=O
- (2E,4Z)-2-chloromuconate [2-chloro-cis,cis-muconate(2−)]: CHEBI:19504; formula C6H3ClO4, charge -2; SMILES O=C([O-])/C=C\C=C(\Cl)C(=O)[O-]
- 2 x H(+) [hydron]: CHEBI:15378; formula H, charge 1; SMILES [H+]
Reaction SMILES (left to right): OC1=CC=CC(Cl)=C1O.O=O>>O=C([O-])/C=C\C=C(\Cl)C(=O)[O-].[H+].[H+]
Status: approved, chemically balanced.

Enzymes curated in Swiss-Prot (7 proteins, 6 organisms):
- Pseudomonas sp. (strain P51): tcbC, Chlorocatechol 1,2-dioxygenase (P27098; experimental; PMID:2013566)
- Rhodococcus opacus (Nocardia opaca): clcA, 4-chlorocatechol 1,2-dioxygenase (O67987; experimental; PMID:7813460)
- Burkholderia cepacia (Pseudomonas cepacia): tfdC, Chlorocatechol 1,2-dioxygenase (P0A397; by similarity)
- Cupriavidus pinatubonensis (strain JMP 134 / LMG 1197) (Cupriavidus necator (strain JMP 134)): tfdC, Chlorocatechol 1,2-dioxygenase (P0A396; by similarity)
- Delftia acidovorans (Pseudomonas acidovorans) (Comamonas acidovorans): tfdC, Chlorocatechol 1,2-dioxygenase 1 (P83115; by similarity); Chlorocatechol 1,2-dioxygenase 2 (P83116; by similarity)
- Pseudomonas putida (Arthrobacter siderocapsulatus): clcA, Chlorocatechol 1,2-dioxygenase (P11451; by similarity)

Literature: PMID:12107120, PMID:2013566

These participants make up RHEA:48568: 3-chlorocatechol + O2 = (2E,4Z)-2-chloromuconate + 2 H(+)
Cross-references: MetaCyc RXN-9860; KEGG R06839
Comment: Published in: https://doi.org/10.1007/BF00409724 Pieper, D.H., Reineke, W., Engesser, KH. et al. Metabolism of 2,4-dichlorophenoxyacetic acid, 4-chloro-2-methylphenoxyacetic acid and 2-methylphenoxyacetic acid by Alcaligenes eutrophus JMP 134. Arch. Microbiol. 150, 95–102 (1988).
